MNXR155430: Metabolism (Formation/Degradation) of CysCys

Reaction: 2 L-cysteine (MNXM738068) = Cystyl-Cysteine (MNXM744677) + H2O (WATER)
Mass and charge balanced.

The same reaction in each source database:
- BiGG CYSCYSr (Metabolism (Formation/Degradation) of CysCys): 2 L-Cysteine = H2O H2O + Cystyl-Cysteine
- VMH CYSCYSr: Water + Cystyl-Cysteine => 2 L-cysteine
